MNXR106027: Major Facilitator(MFS)

Reaction: butanoate (MNXM458) [side 1] + acetoacetate (MNXM729595) [side 2] = butanoate (MNXM458) [side 2] + acetoacetate (MNXM729595) [side 1]
Mass and charge balanced. Transport between compartments.
Compounds:
- butanoate (MNXM458; chebi:17968), C4H7O2, charge -1, SMILES CCCC(=O)[O-]
- acetoacetate (MNXM729595; chebi:13705), C4H5O3, charge -1, SMILES CC(=O)CC(=O)[O-]
EC numbers: 2.A.1.13.1

The same reaction in each source database:
- BiGG r2125 (Major Facilitator(MFS)): Acetoacetate [cytosol] + Butyrate (n-C4:0) [extracellular] = Butyrate (n-C4:0) [cytosol] + Acetoacetate [extracellular]
- VMH r2125: Butyrate [cytosol] + Acetoacetate [extracellular] => Acetoacetate [cytosol] + Butyrate [extracellular]
